# cadaverine:2-oxoglutarate aminotransferase
KEGG reaction R12214

Equation:
Cadaverine + 2-Oxoglutarate <=> 5-Aminopentanal + L-Glutamate

Compounds:
L-Glutamate (C00025, C5H9NO4)
2-Oxoglutarate (C00026, C5H6O5)
Cadaverine (C01672, C5H14N2)
5-Aminopentanal (C12455, C5H11NO)

Substrate-product pairs:
Cadaverine / 5-Aminopentanal (RC00062)

Pathways:
Lysine degradation (map00310)
Metabolic pathways (map01100)
Microbial metabolism in diverse environments (map01120)

Modules:
Lysine degradation, bacteria, L-lysine => succinate (M00956)

Enzymes:
putrescine---2-oxoglutarate transaminase (EC 2.6.1.82)

Orthologs:
putrescine aminotransferase (patA, K09251): E. coli patA

Cross-references:
RHEA: 61627
